adenine and adenosine salvage V (MetaCyc pathway; reactions matched in BKMS-react)

1. adenosine + H2O = inosine + NH3
   enzyme: adenosine deaminase (EC 3.5.4.4) [Homo sapiens ADA2, ADA, LACC1; Mus musculus Ada, Lacc1; Escherichia coli K-12 add, pgeF]
   note: natural substrates
   ids: KEGG R01560; MetaCyc ADENODEAMIN-RXN; SABIO-RK 134; BRENDA BR22741
2. adenosine + phosphate = adenine + alpha-D-ribose 1-phosphate
   enzyme: purine-nucleoside phosphorylase (EC 2.4.2.1) [Homo sapiens LACC1, PNP; Mus musculus Lacc1, Pnp; Saccharomyces cerevisiae S288C PNP1; Escherichia coli K-12 deoD, pgeF, ppnP, xapA; Bacillus subtilis subsp. subtilis str. 168 deoD, pgeF, punA]; S-methyl-5'-thioadenosine phosphorylase (EC 2.4.2.28) [Homo sapiens LACC1, MTAP; Mus musculus Lacc1, Mtap; Saccharomyces cerevisiae S288C MEU1; Escherichia coli K-12 pgeF]; S-methyl-5'-thioinosine phosphorylase (EC 2.4.2.44)
   note: natural substrates
   ids: KEGG R01561; MetaCyc ADENPHOSPHOR-RXN; SABIO-RK 133; BRENDA BS323170
3. ATP + inosine = ADP + IMP
   enzyme: adenosine kinase (EC 2.7.1.20) [Homo sapiens ADK; Mus musculus Adk; Saccharomyces cerevisiae S288C ADO1; Arabidopsis thaliana ADK1, ADK2]; inosine kinase (EC 2.7.1.73) [Escherichia coli K-12 gsk]; 2'-deoxyadenosine kinase (EC 2.7.1.76) [Homo sapiens DCK, DGUOK; Mus musculus Dck, Dguok; Bacillus subtilis subsp. subtilis str. 168 dck]; broad specificity nucleoside kinase (EC 2.7.1.B20); deoxynucleoside kinase (EC 2.7.1.145)
   note: natural substrates
   ids: KEGG R01131; MetaCyc INOSINEKIN-RXN; BRENDA BR47800
Gene names in square brackets are Swiss-Prot proteins with that EC number.